Type: synthetic organic

Targets:
1. OX1 receptor [HCRTR1] (agonist, full agonist; pEC50 5.6; human; PMID 26267383, 28507129)
2. OX2 receptor [HCRTR2] (agonist, full agonist, selective; pEC50 7.6; human; PMID 26267383, 28507129)

Ligand: YNT-185